Caption: Involvement of cGAS-STING signalling pathway in intestinal inflammation. Under normal circumstances, cytosolic DNA is sensed by cGAS-STING signalling axis, which is involved in promoting intestinal barrier integrity. Meanwhile, excessive inflammation is prevented by cytosolic DNAse enzymes that degrade free DNA. However, under inflammatory conditions, the regulatory capacity of these enzymes is overcome when a DNA threshold is reached, leading to abnormal levels of cytosolic DNA. Upregulated expression of STING protein and elevated pathway activation culminates in sustained release of pro-inflammatory cytokines and type I interferons. (1) This mechanism activates the adaptive arm of the immune system and leads to the recruitment of T lymphocytes to the site of injury. (2) Perpetual release of inflammatory mediators by T lymphocytes leads to aggregations of immune cells and extensive release of inflammatory mediators. (3) Surrounding epithelial cells are damaged by the sustained inflammatory response, resulting in cell necrosis and tissue destruction.
Paper: Diet–Microbiota Interplay: An Emerging Player in Macrophage Plasticity and Intestinal Health. Cian O’Mahony, et al. Int J Mol Sci. 2022 Apr;23(7):3901. PMC8998881, F3
Pathway figure: Diet–Microbiota Interplay: An Emerging Player in Macrophage Plasticity and Intestinal Health
